Automatic matches of the figure's words to Homo sapiens gene names (unchecked): GLS2, SLC7A1, MST1, LATS1, LATS2, NOX4
Automatic matches of the figure's words to Mus musculus gene names (unchecked): Gls2, Slc7a1, Mst1, ap, Lats1, Lats2, Lat, Nox4

Caption: The p53 and Hippo pathways regulate ferroptosis. p53 promotes the expression of ALOX15 in a transcription-dependent manner to promote ferroptosis, and ALOX15 can contribute to the development of AS. p53 regulates ferroptosis by inhibiting GSH through SLC7A11 and promoting GSH production through p21. In contrast, GSH can inhibit the development of AS. When the Hippo signaling pathway is opened, MST1/2 phosphorylates MOB1 and LATS1/2 and increases the interaction between them. Phosphorylated YAP/TAZ by LATS1/2 is degraded in the cytoplasm with the assistance of SAV1. When the Hippo signaling pathway is closed, the level of YAP phosphorylation decreases and translocates into the nucleus where it binds to the transcription factor TEAD to produce ACSL4, which promotes intracellular lipid peroxidation. TFR1, which increases intracellular Fe2+ concentration, and NOX4 and NOX2, induce intracellular ROS production and development of ferroptosis.
Paper: Ferroptosis Signaling and Regulators in Atherosclerosis. Yuqin Wang, et al. Front Cell Dev Biol. 2021;9:809457. PMC8716792, F3
Pathway figure: Ferroptosis Signaling and Regulators in Atherosclerosis
